H19: innate immunity interactions
Curated in InnateDB. Organism: Homo sapiens.

- E2F1 interacts with H19 (physical association; H19 dna). chromatin immunoprecipitation assay, hepatocyte, hepatoma cell line, PMID 24761865